Organism: Homo sapiens
Source: OmniPath curated transcription factor targets

Targets, with the resources that list them (14):
- AMH (anti-Mullerian hormone): CollecTRI, TRRUST; PMID 11097782, 9774680
- CYP11A1 (cytochrome P450 family 11 subfamily A member 1): CollecTRI, TRRUST; PMID 19477906
- CYP17A1 (cytochrome P450 family 17 subfamily A member 1): KEGG, PAZAR; PMID 11463853
- HSD3B2 (hydroxy-delta-5-steroid dehydrogenase, 3 beta- and steroid delta-isomerase 2): CollecTRI, TRRUST; PMID 23874725
- LHB (luteinizing hormone subunit beta): CollecTRI, SIGNOR, TRRUST; PMID 19106114
- MC2R (melanocortin 2 receptor): CollecTRI, TRRUST; PMID 12530626
- NCEH1 (neutral cholesterol ester hydrolase 1): KEGG
- NR0B1 (nuclear receptor subfamily 0 group B member 1): CollecTRI, TRRUST; PMID 11923472, 9232190
- SF3B1 (splicing factor 3b subunit 1): CollecTRI, TRRUST; PMID 16376933
- SOX9 (SRY-box transcription factor 9): CollecTRI, TRRUST; PMID 21412441
- STAR (steroidogenic acute regulatory protein): CollecTRI, KEGG, TRRUST; PMID 19001523
- SULT2A1 (sulfotransferase family 2A member 1): CollecTRI, TRRUST; PMID 15388788, 15878968
- TCERG1 (transcription elongation regulator 1): CollecTRI, TRRUST; PMID 11604498
- U2AF2 (U2 small nuclear RNA auxiliary factor 2): CollecTRI, TRRUST; PMID 10606272, 16376933

Transcription factor: SF1 (splicing factor 1)
